EC 2.7.1.18: phosphoribokinase

Reaction catalysed:
- D-ribose 5-phosphate + ATP = alpha-D-ribose 1,5-bisphosphate + ADP + H(+)
Class: Transferases (EC 2.-.-.-) > Transferring phosphorus-containing groups (EC 2.7.-.-) > Phosphotransferases with an alcohol group as acceptor (EC 2.7.1.-)
Rhea reactions: D-ribose 5-phosphate + ATP = alpha-D-ribose 1,5-bisphosphate + ADP + H(+) (RHEA:21216)
